Source: MetaCyc pathway diagram

Processes:
1. H2O + a cyclodextrin => a maltodextrin
   catalysed by: cyclodextrinase; CgtB; CymH
2. phosphate + a maltodextrin <=> α-D-glucopyranose 1-phosphate + a maltodextrin
   catalysed by: α-glucan/maltodextrin phosphorylase; Mal-P
3. α-D-glucopyranose 1-phosphate <=> D-glucopyranose 6-phosphate
   catalysed by: PGM 2 (needs or is activated by Mg2+); PgmA (inhibited by β-D-fructose 2,6-bisphosphate); StpPGM; PgmA (needs or is activated by α-glucose 1,6-bisphosphate, Mg2+); PGM 2; phosphoglucomutase; phosphoglucomutase-1; Pgm (needs or is activated by α-glucose 1,6-bisphosphate, cys, Mg2+) (inhibited by p-chloromercuribenzoate, Al3+, Fe2+, Be2+, GTP, α-glucose 1,6-bisphosphate, Cu+, acetyl-CoA, Mn2+, coenzyme A, α-D-glucopyranose 1-phosphate, dTDP); phosphoglucomutase (needs or is activated by Mg2+, α-glucose 1,6-bisphosphate, 1H-imidazole, cys, his) (inhibited by vanadate); PGM 1 [cytoplasm]; AlgC; PgmA; phosphoglucomutase-2 (inhibited by Li+); PgcA
4. starch [extracellular region] => a cyclodextrin [extracellular region]
   catalysed by: CgtA; Cgt

The pathway described above is: starch degradation III

Identifier: PWY-6731
